Relations of Homo sapiens N,N'-diacetylchitobiose in HumanCyc, through Pathway Commons
These relations were computed from reaction records, so a cited paper may support only one of the underlying steps.

N,N'-diacetylchitobiose is produced from N,N',N''-triacetylchitotriose.
N,N'-diacetylchitobiose is used to produce N-acetyl-D-glucosamine.